obscna (ZFIN:ZDB-GENE-040812-4)
Organism: Danio rerio
Type: Gene Ontology causal activity model

Annotated activities:
- obscna acts causally upstream of or within muscle organ development [PMID 15185077]
- obscna has protein kinase activity [PMID 15185077]
Other statements:
- obscna (located in Z disc) [PMID 16779859]